CES5AP1 (Homo sapiens): relations recorded in Comparative Toxicogenomics Database

CES5AP1 is affected by triclosan [PMID 30510588].